Pathway: pyruvate fermentation to lactate
Organism: Staphylococcus aureus (strain MRSA252)

Class: Fermentation

Sub-pathway: (S)-lactate from pyruvate
Step 1 of 1: L-lactate dehydrogenase 1, gene ldh1 (SAR0234), UniProt Q6GK73, EC 1.1.1.27
  (S)-lactate + NAD(+) = pyruvate + NADH + H(+) [RHEA:23444]
  Location: Cytoplasm
  Evidence for the pathway: by sequence model
Step 1 of 1: L-lactate dehydrogenase 2, gene ldh2 (SAR2680), UniProt Q6GDK1, EC 1.1.1.27
  (S)-lactate + NAD(+) = pyruvate + NADH + H(+) [RHEA:23444]
  Location: Cytoplasm
  Evidence for the pathway: by sequence model
